Equation: D-fructose(out) + N(pros)-phospho-L-histidyl-[protein] = D-fructose 1-phosphate(in) + L-histidyl-[protein]
Left side:
- D-fructose [D-fructofuranose] (outside): CHEBI:37721; formula C6H12O6, charge 0; SMILES OC[C@H]1OC(O)(CO)[C@@H](O)[C@@H]1O
- N(pros)-phospho-L-histidyl-[protein]: GENERIC:9746; reactive part N(pros)-phospho-L-histidine residue (CHEBI:64837)
Right side:
- D-fructose 1-phosphate [D-fructofuranose 1-phosphate(2−)] (inside): CHEBI:58674; formula C6H11O9P, charge -2; SMILES O=P([O-])([O-])OCC1(O)O[C@H](CO)[C@@H](O)[C@@H]1O
- L-histidyl-[protein]: GENERIC:9745; reactive part L-histidine residue (CHEBI:29979)
Reaction SMILES (left to right): OC[C@H]1OC(O)(CO)[C@@H](O)[C@@H]1O.*N[C@@H](CC1=CN=CN1P(=O)([O-])[O-])C(*)=O>>O=P([O-])([O-])OCC1(O)O[C@H](CO)[C@@H](O)[C@@H]1O.*N[C@@H](CC1=CNC=N1)C(*)=O
Status: approved, transport across a membrane, chemically balanced.

Enzymes curated in Swiss-Prot (25 proteins, 12 organisms):
- Bacillus subtilis (strain 168): levE (P26380; experimental; PMID:9033408); fruA (P71012; by similarity)
- Escherichia coli (strain K12): fruA (P20966; experimental; PMID:8626640, PMID:3510127); frvB (P32154; by similarity); ptsA (P32670; by similarity); frwD (P32676; by similarity); fryB (P69808; by similarity); frwB (P69816; by similarity); fryA (P77439; by similarity)
- Escherichia coli O157:H7: fryB (P69810; by similarity); frwB (P69818; by similarity); fryA (Q8XBQ8; by similarity)
- Escherichia coli O6:H1 (strain CFT073 / ATCC 700928 / UPEC): fryB (P69809; by similarity); frwB (P69817; by similarity); fryA (Q8FFD8; by similarity)
- Haemophilus influenzae (strain ATCC 51907 / DSM 11121 / KW20 / Rd): fruA (P44714; by similarity)
- Haloferax volcanii (strain ATCC 29605 / DSM 3757 / JCM 8879 / NBRC 14742 / NCIMB 2012 / VKM B-1768 / DS2) (Halobacterium volcanii): ptfB (D4GYE1; by similarity)
- Mycoplasmoides genitalium (strain ATCC 33530 / DSM 19775 / NCTC 10195 / G37) (Mycoplasma genitalium): fruA (P47308; by similarity)
- Mycoplasmoides pneumoniae (strain ATCC 29342 / M129 / Subtype 1) (Mycoplasma pneumoniae): fruA (P75039; by similarity)
- Rhodobacter capsulatus (Rhodopseudomonas capsulata): fruA (P23387; by similarity)
- Shigella flexneri: frwB (P69819; by similarity); fryB (Q821A9; by similarity); fryA (Q83QP3; by similarity)
- Vibrio cholerae serotype O1 (strain ATCC 39315 / El Tor Inaba N16961): fruA (Q9KM72; by similarity)
- Xanthomonas campestris pv. campestris (strain ATCC 33913 / DSM 3586 / NCPPB 528 / LMG 568 / P 25): fruA (P23355; by similarity)

Literature: PMID:3510127, PMID:2546043, PMID:1361062, PMID:7006754

Enzyme classification: EC 2.7.1.202, protein-N(pi)-phosphohistidine--D-fructose phosphotransferase
Cross-references: MetaCyc RXN-15151; EcoCyc TRANS-RXN-158; EcoCyc TRANS-RXN0-582; KEGG R03232
Rhea entry RHEA:49252.
